MNXR200581: reaction in the MetaNetX namespace

Reaction: an L-seryl-[tRNALys] + H2O = L-serine + a tRNALys
Not balanced or not checked.
Compounds:
- an L-seryl-[tRNALys] (MNXM1563104; metacycM:Ser-tRNALys), C31H40N12O23P3*, charge -2, SMILES [*]OP(=O)([O-])OC[C@H]1O[C@@H](N2C=CC(N)=NC2=O)[C@H](O)[C@@H]1OP(=O)([O-])OC[C@H]1O[C@@H](N2C=CC(N)=NC2=O)[C@H](O)[C@@H]1OP(=O)([O-])OC[C@H]1O[C@@H](N2C=NC3=C(N)N=CN=C32)[C@H](OC(=O)[C@@H]([NH3+])CO)[C@@H]1O
- H2O (WATER; mnx:WATER), H2O, charge 0, SMILES [H]O[H]
- L-serine (MNXM737787; chebi:33384), C3H7NO3, charge 0, SMILES [NH3+][C@@H](CO)C(=O)[O-]
- a tRNALys (MNXM90881; metacycM:LYS-tRNAs), C28H34N11O21P3*, charge -3, SMILES [*]OP(=O)([O-])OC[C@H]1O[C@@H](N2C=CC(N)=NC2=O)[C@H](O)[C@@H]1OP(=O)([O-])OC[C@H]1O[C@@H](N2C=CC(N)=NC2=O)[C@H](O)[C@@H]1OP(=O)([O-])OC[C@H]1O[C@@H](N2C=NC3=C(N)N=CN=C32)[C@H](O)[C@@H]1O
EC numbers: 3.1.1

The same reaction in each source database:
- MetaCyc RXN0-7432: an L-seryl-[tRNALys] + H2O => a tRNALys + L-serine + H+
